iCN900: Leucine Fermentation
Organism: Clostridioides difficile 630
5 reactions and 6 genes.

1. H2CPD
   4-Methyl-2-oxopentanoate + 2 H+ + NADH => (R)-2-hydroxyisocaproate + NAD+  (cytosol)
   Genes: ldhA [CD630_03940]

2. H2CT
   CoA + (R)-2-hydroxyisocaproate => (R)-2-hydroxyisocaproyl-CoA + H2O  (cytosol)
   Genes: hadA [CD630_03950]

3. H2CD
   (R)-2-hydroxyisocaproyl-CoA + H+ => H2O + 2-Isocaprenoyl-CoA  (cytosol)
   Genes: hadI [CD630_03960] and hadB [CD630_03970] and hadC [CD630_03980]

4. L2OA
   H+ + 2-Isocaprenoyl-CoA + NADH => 2-Isocaproyl-CoA + NAD+  (cytosol)
   Genes: acdB [CD630_03990]

5. ICCT
   H2O + 2-Isocaproyl-CoA => CoA + H+ + Isocaproate  (cytosol)
   Genes: hadA [CD630_03950]

Genes: acdB, hadA, hadI, hadB, hadC, ldhA